# 8beta-hydroxygermacra-1(10),4,11(13)-trien-12-oate,[reduced NADPH---hemoprotein reductase]:oxygen oxidoreductase (6alpha-hydroxylating)
KEGG reaction R12267

Equation
8beta-Hydroxygermacrene A acid + [Reduced NADPH---hemoprotein reductase] + Oxygen <=> 6alpha,8beta-Dihydroxygermacra-1(10),4,11(13)-trien-12-oate + [Oxidized NADPH---hemoprotein reductase] + H2O

Compounds
- H2O (C00001, H2O)
- Oxygen (C00007, O2)
- [Reduced NADPH---hemoprotein reductase] (C03024)
- [Oxidized NADPH---hemoprotein reductase] (C03161)
- 8beta-Hydroxygermacrene A acid (C22049, C15H22O3)
- 6alpha,8beta-Dihydroxygermacra-1(10),4,11(13)-trien-12-oate (C22050, C15H22O4)

Substrate-product pairs
- 8beta-Hydroxygermacrene A acid / 6alpha,8beta-Dihydroxygermacra-1(10),4,11(13)-trien-12-oate (RC00524)

Enzymes
- eupatolide synthase (EC 1.14.14.169)

Comment
- the first step of two-step reaction (see R12270, R12267+R12268)
